MNXR170649: reaction in the MetaNetX namespace

Reaction: hexadecanoyl-CoA + sn-glycerol 3-phosphocholine = CoA + hexadecanoyl-sn-glycero-3-phosphocholine
Not balanced or not checked.
Compounds:
- hexadecanoyl-CoA (MNXM1106160; chebi:57379), C37H62N7O17P3S, charge -4, SMILES CCCCCCCCCCCCCCCC(=O)SCCNC(=O)CCNC(=O)[C@H](O)C(C)(C)COP(=O)([O-])OP(=O)([O-])OC[C@H]1O[C@@H](N2C=NC3=C2N=CN=C3N)[C@H](O)[C@@H]1OP(=O)([O-])[O-]
- sn-glycerol 3-phosphocholine (MNXM1369256; chebi:16870), C8H20NO6P, charge 0, SMILES C[N+](C)(C)CCOP(=O)([O-])OC[C@H](O)CO
- CoA (MNXM727276; chebi:57287), C21H32N7O16P3S, charge -4, SMILES CC(C)(COP(=O)([O-])OP(=O)([O-])OC[C@H]1O[C@@H](N2C=NC3=C2N=CN=C3N)[C@H](O)[C@@H]1OP(=O)([O-])[O-])[C@@H](O)C(=O)NCCC(=O)NCCS
- hexadecanoyl-sn-glycero-3-phosphocholine (MNXM727765; chebi:64563), C8H18NO6P*2, charge 0, SMILES [*]OC[C@H](COP(=O)([O-])OCC[N+](C)(C)C)O[*]

The same reaction in each source database:
- Rhea 56148: sn-glycerol 3-phosphocholine + hexadecanoyl-CoA = hexadecanoyl-sn-glycero-3-phosphocholine + CoA
